Left side:
- tetradecanoyl-CoA [myristoyl-CoA(4−)]: CHEBI:57385; formula C35H58N7O17P3S, charge -4; SMILES CCCCCCCCCCCCCC(=O)SCCNC(=O)CCNC(=O)[C@H](O)C(C)(C)COP(=O)([O-])OP(=O)([O-])OC[C@H]1O[C@@H](n2cnc3c(N)ncnc32)[C@H](O)[C@@H]1OP(=O)([O-])[O-]
- sn-glycerol 3-phosphate [sn-glycerol 3-phosphate(2−)]: CHEBI:57597; formula C3H7O6P, charge -2; SMILES O=P([O-])([O-])OC[C@H](O)CO
Right side:
- 1-tetradecanoyl-sn-glycerol 3-phosphate [1-myristoyl-sn-glycerol 3-phosphate(2−)]: CHEBI:72683; formula C17H33O7P, charge -2; SMILES CCCCCCCCCCCCCC(=O)OC[C@@H](O)COP(=O)([O-])[O-]
- CoA [coenzyme A(4−)]: CHEBI:57287; formula C21H32N7O16P3S, charge -4; SMILES CC(C)(COP(=O)([O-])OP(=O)([O-])OC[C@H]1O[C@@H](n2cnc3c(N)ncnc32)[C@H](O)[C@@H]1OP(=O)([O-])[O-])[C@@H](O)C(=O)NCCC(=O)NCCS
Reaction SMILES (left to right): CCCCCCCCCCCCCC(=O)SCCNC(=O)CCNC(=O)[C@H](O)C(C)(C)COP(=O)([O-])OP(=O)([O-])OC[C@H]1O[C@@H](N2C=NC3=C2N=CN=C3N)[C@H](O)[C@@H]1OP(=O)([O-])[O-].O=P([O-])([O-])OC[C@H](O)CO>>CCCCCCCCCCCCCC(=O)OC[C@@H](O)COP(=O)([O-])[O-].CC(C)(COP(=O)([O-])OP(=O)([O-])OC[C@H]1O[C@@H](N2C=NC3=C2N=CN=C3N)[C@H](O)[C@@H]1OP(=O)([O-])[O-])[C@@H](O)C(=O)NCCC(=O)NCCS
Status: approved, chemically balanced.

These participants make up RHEA:35731: tetradecanoyl-CoA + sn-glycerol 3-phosphate = 1-tetradecanoyl-sn-glycerol 3-phosphate + CoA
Gene Ontology function: GO:0004366 glycerol-3-phosphate O-acyltransferase activity
Specific form of: sn-glycerol 3-phosphate + an acyl-CoA = a 1-acyl-sn-glycero-3-phosphate + CoA (RHEA:15325)
